Nitroarginine
Rattus norvegicus, Comparative Toxicogenomics Database, MeSH D019335

Interactions in context:
- Nitroarginine inhibits the reaction [Simvastatin inhibits the reaction [Cyclophosphamide results in increased expression of CASP1 protein]] (PMID 35762198)
- Nitroarginine inhibits the reaction [Simvastatin inhibits the reaction [Cyclophosphamide results in increased cleavage of CASP3 protein]] (PMID 35762198)
- Nitroarginine inhibits the reaction [Simvastatin inhibits the reaction [Cyclophosphamide results in increased expression of CKM protein]] (PMID 35762198)
- Nitroarginine inhibits the reaction [Simvastatin inhibits the reaction [Cyclophosphamide results in increased expression of IL1B protein]] (PMID 35762198)
- Nitroarginine inhibits the reaction [Simvastatin inhibits the reaction [Cyclophosphamide results in increased expression of NLRP3 protein]] (PMID 35762198)
- Nitroarginine inhibits the reaction [Simvastatin inhibits the reaction [Cyclophosphamide results in decreased expression of NOS3 protein]] (PMID 35762198)
- Nitroarginine inhibits the reaction [Simvastatin inhibits the reaction [Cyclophosphamide results in increased expression of TNF protein]] (PMID 35762198)
- Nitroarginine inhibits the reaction [Simvastatin inhibits the reaction [Cyclophosphamide results in increased expression of TNNI3 protein]] (PMID 35762198)

Effects on cell and tissue processes:
- Nitroarginine inhibits the reaction [Simvastatin inhibits the reaction [[Cyclophosphamide affects glutathione metabolic process] which results in decreased abundance of Glutathione]], in Heart (PMID 35762198)
- Nitroarginine inhibits the reaction [Simvastatin inhibits the reaction [[Cyclophosphamide affects lipid catabolic process] which results in increased abundance of Malondialdehyde]], in Heart (PMID 35762198)
- Nitroarginine inhibits the reaction [endotoxin, Escherichia coli results in increased positive regulation of nitric-oxide synthase activity], in Aorta (PMID 32464219)
- Nitroarginine inhibits the reaction [endotoxin, Escherichia coli inhibits the reaction [Phenylephrine results in increased positive regulation of vasoconstriction]], in Aorta (PMID 32464219)
- Nitroarginine inhibits the reaction [Simvastatin inhibits the reaction [Cyclophosphamide results in decreased superoxide dismutase activity]], in Heart (PMID 35762198)
